Regulon: BglR regulon
Species: Burkholderia phymatum STM815
Database: RegPrecise 3
Biological process: Beta-glucosides utilization
Effector: Beta-glucoside
Regulator family: LacI
Regulator locus tag: Bphy_5439
Regulog: BglR - Burkholderia
Regulator type: Transcription factor
Regulation mode: repressor
Size: 6 genes in 1 operons
Method: comparative genomics reconstruction; positions are relative to the first gene's start codon

Regulated operons:
- bglB-bglE-bglF-bglG-bglK-bglR. Site: ATGTGGAAGCGCTTCCACTC at -86 (score 7.1). Genes: bglB (Bphy_5434): Beta-glucosidase (EC 3.2.1.21); bglE (Bphy_5435): Beta-glucosides specific ABC transporter, substrate-binding protein; bglF (Bphy_5436): Beta-glucosides specific ABC transporter, permease protein 1; bglG (Bphy_5437): Beta-glucosides specific ABC transporter, permease protein 2; bglK (Bphy_5438): Beta-glucosides specific ABC transporter, ATP-binding protein; bglR (Bphy_5439): Beta-glucosides utilization transcriptional regulator BglR, LacI family.
